EC 4.2.99.18: DNA-(apurinic or apyrimidinic site) lyase (BRENDA) (part 17 of 21)
Reaction: the C-O-P bond 3' to the apurinic or apyrimidinic site in DNA is broken by a beta-elimination reaction, leaving a 3'-terminal unsaturated sugar and a product with a terminal 5'-phosphate

Molecular weight:
- nuclear sap enzyme has higher molecular weight than chromatin enzyme; Rattus norvegicus [Thibodeau 1980b]
- 10000 Da (endonuclease D2, glycerol density gradient sedimentation); Saccharomyces cerevisiae [Armel 1984]
- 105000 Da (glycerol gradient centrifugation); Bacillus subtilis [Grafstrom 1982a, Sako 1980]
- 125000 Da (gel filtration); Rattus norvegicus [Thibodeau 1980a]
- 13000 Da (APcIII); Rattus norvegicus [Kim 1993]
- 16000 Da (bacteriophage T4 infected, SDS-PAGE, T4 endonuclease V (EC 3.1.25.1) possesses both pyrimidine dimer DNA glycosylase activity and apurinic/apyrimidinic DNA endonuclease EC 4.2.99.18 activity in a single polypeptide chain); Escherichia coli [Nakabeppu 1981]
- 16000 Da (gel filtration); Hordeum vulgare [Sachulova 1978]
- 18000 Da (1 * 18000, SDS-PAGE); Micrococcus luteus [Grafstrom 1982c]
- 18500 Da (glycerol density gradient sedimentation); Desulfotomaculum nigrificans [Sako 1984]
- 20000 Da (gel filtration); Hordeum vulgare [Sachulova 1978]
- 22000 Da (1 * 22000, SDS-PAGE); Archaeoglobus fulgidus [Chung 2001]
- 22639 Da (1 * 22639, calculated from sequenec); Archaeoglobus fulgidus [Chung 2001]
- 23000 Da (gel filtration); Archaeoglobus fulgidus [Chung 2001]
- 23124 Da (1 * 23124, mass spectrophotometry); Archaeoglobus fulgidus [Chung 2001]
- 25000 Da (glycerol density gradient sedimentation); Escherichia coli [Katcher 1983]
- 26000 Da (4 * 26000, SDS-PAGE); Bacillus subtilis [Grafstrom 1982a, Sako 1980]
- 26300 Da (gel filtration); Escherichia coli [Asahara 1989]
- 27000 Da (gel filtration); Geobacillus stearothermophilus [Bibor 1978]
- 27300 Da (1 * 27300, SDS-PAGE); Escherichia coli [Asahara 1989]
- 28000 Da (1 * 28000, SDS-PAGE); Geobacillus stearothermophilus [Bibor 1978]
- 28000 Da (gel filtration); Mus musculus [Nes 1980a, Nes 1980b]
- 29467 Da (x * 29467, calculated from sequence); Pyrobaculum aerophilum [Sartori 2004]
- 30000 Da (APcI); Rattus norvegicus [Kim 1993]
- 30000 Da (SDS-PAGE); Escherichia coli [Zhang-Akiyama 2009]
- 30000 Da (gel filtration); Bos taurus [Helland 1986]
- 30400 Da (calculated from amino acid sequence); Escherichia coli [Zhang-Akiyama 2009]
- 31400 Da (theoretical molecular weight of the hexahistidine-tagged protein, confirmed by SDS-PAGE analysis); Thermoplasma volcanium [Kaneda 2006]
- 31800 Da (theoretical molecular weight of the hexahistidine-tagged protein, confirmed by SDS-PAGE analysis); Lactiplantibacillus plantarum [Kaneda 2006]
- 33000 Da (determined by SDS-PAGE and Western blotting); Neisseria meningitidis [Carpenter 2007]
- 33000 Da (purified APE activity from beef liver mitochondria, determined by SDS-PAGE and Western blot, verified by mass spectrometry); Bos taurus [Chattopadhyay 2006]
- 33100 Da (theoretical molecular weight of the hexahistidine-tagged protein, confirmed by SDS-PAGE analysis); Escherichia coli [Kaneda 2006]
- 33570 Da (calculated from DNA sequence); Homo sapiens [Hilbert 1997]
- 34000 Da (determined by SDS-PAGE); African swine fever virus [Redrejo-Rodriguez 2006]
- 35000 Da; Homo sapiens [Dyrkheeva 2006]
- 35000 Da (native enzyme, SDS-PAGE); Homo sapiens, Rattus norvegicus [Barnes 2009]
- 35420 Da (calculated by the ExPASy Prot Param tool and confirmed by SDS-PAGE); Homo sapiens [Lipton 2008]
- 35470 Da (calculated from amino acid sequence); Homo sapiens [Robson 1991]
- 35500 Da (x * 35500, SDS-PAGE); Cricetulus griseus [Borjigin 2010]
- 36000 Da (SDS-PAGE); Homo sapiens, Mus musculus [Ikeda 1998, Sarker 1998, Chattopadhyay 2010]
- 36000 Da (gel filtration); Homo sapiens [Shaper 1982]
- 36200 Da (recombinant histidine-tagged Pa-Kae1); Pyrococcus abyssi [Hecker 2007]
- 37000 Da; Homo sapiens [Yuk 2008]
- 37000 Da (1 * 37000, SDS-PAGE); Homo sapiens, Bos taurus [Shaper 1982, Henner 1987]
- 37000 Da (SDS-PAGE); Homo sapiens [Demple 1991]
- 37000 Da (SDS-PAGE, gel filtration); Homo sapiens [Yoshida 2003]
- 37000 Da (calculated and affirmed by immunoprecipitation); Mus musculus [Dyrkheeva 2008]
- 37000 Da (canonical APE1 protein); Homo sapiens [Tell 2008]
- 37000 Da (endonuclease E, glycerol density gradient sedimentation); Saccharomyces cerevisiae [Armel 1984]
- 37000-38000 Da (SDS-PAGE); Homo sapiens [Beloglazova 1997]
- 38000 Da (calculation from sedimentation coefficient and Stoke's radius); Daucus carota [Talpaert-Borle 1982]
- 38000 Da (gel filtration); Chlamydomonas reinhardtii [Frost 1984]
- 39000 Da (gel filtration); Rattus norvegicus [Brictreux-Gregoire 1983]
- 40000 Da (gel filtration); Phaseolus coccineus, Bos taurus [Thibodeau 1977, Henner 1987]
- 40500 Da (Western Blots showing Apn1 expression in purified nuclear, mitochondrial extracts and whole cell lysates); Saccharomyces cerevisiae [Ho 2007]
- 42000 Da (APcII); Rattus norvegicus [Kim 1993]
- 42000 Da (gel filtration); Rattus norvegicus [Brictreux-Gregoire 1983]
- 43000 Da (SDS-PAGE); Arabidopsis thaliana [Roldan-Arjona 2000]
- 45000 Da (SDS-PAGE); Saccharomyces cerevisiae [You 1998]
- 46000 Da (Ntg2-TAP, affirmed by Western Blot analysis); Saccharomyces cerevisiae [Agger 2008]
- 49000 Da (endonuclease D4, glycerol density gradient sedimentation); Saccharomyces cerevisiae [Armel 1984]
- 50000 Da (determined by SDS-PAGE and Western blotting); Homo sapiens [Sidorenko 2007]
- 51000 Da (x * 51000, SDS-PAGE); Toxoplasma gondii [Onyango 2011]
- 53000 Da (SDS-PAGE); Homo sapiens [Aburatani 1997]
- 53000 Da (gel filtration); Bacillus subtilis [Inoue 1978]
- 55000 Da (calculated for Ntg1-TAP, affirmed by Western Blot analysis); Saccharomyces cerevisiae [Agger 2008]
- 56000 Da; Leishmania major [Vidal 2007]
- 56000 Da (1 * 56000, SDS-PAGE); Bacillus subtilis [Inoue 1978]
- 58000 Da (monosumoylated Ntg2, affirmed by Western Blot analysis); Saccharomyces cerevisiae [Agger 2008]
- 60000 Da (fusion protein with glutathione S-transferase); Homo sapiens [Hilbert 1997]
- 61000 Da (sedimentation data); Mus musculus [Tomkinson 1988]
- 63000 Da (1 * 63000, AP endonuclease II, SDS-PAGE); Drosophila melanogaster [Spiering 1986]
- 65000 Da (1 * 65000, SDS-PAGE); Mus musculus [Tomkinson 1988]
- 66000 Da (1 * 66000, AP endonuclease I, SDS-PAGE); Drosophila melanogaster [Spiering 1986]
- 67000 Da (AP endonuclease II, glycerol density gradient sedimentation); Drosophila melanogaster [Spiering 1986]
- 70000 Da (monosumoylated Ntg1-TAP, affirmed by Western Blot analysis); Saccharomyces cerevisiae [Agger 2008]

pH optimum:
- 6-7; Triticum aestivum [Joldybayeva 2014]
- 6.4-6.8 (nucleotide incision repair activity); Homo sapiens [Gros 2004]
- 6.5-7.5 (enzyme form B); Mus musculus [Tomkinson 1988]
- 6.5-9 (enzyme form A); Mus musculus [Tomkinson 1988]
- 6.8 (DNA binding assay at); Homo sapiens [Miroshnikova 2016]
- 7 (activity against OsO4-treated DNA); Escherichia coli [Katcher 1983]
- 7 (assay at); Mus musculus [Dyrkheeva 2008]
- 7 (exonuclease assay, buffer B); Homo sapiens [Dyrkheeva 2006]
- 7.2 (assay at); Homo sapiens [Berquist 2008]
- 7.2-8.2; Chlamydomonas reinhardtii [Frost 1984]
- 7.4 (AP endonuclease assay); Homo sapiens [Wong 2007]
- 7.4 (activity assay, oligonucleotide cleavage assay, endonuclease and 3'-phosphodiesterase activity is measured); Saccharomyces cerevisiae [Ho 2007]
- 7.4 (exonuclease activity of APE1); Homo sapiens [Dyrkheeva 2016]
- 7.5; Hordeum vulgare [Sachulova 1978]
- 7.5 (3'-exonuclease activity assay); Homo sapiens [Liu 2007]
- 7.5 (AP endonuclease activity assay); Homo sapiens [Lam 2006]
- 7.5 (AP-endonuclease assay); Homo sapiens, Bos taurus, Pyrococcus abyssi [Chattopadhyay 2006, Hecker 2007]
- 7.5 (DNA-binding assay); Pyrococcus abyssi [Hecker 2007]
- 7.5 (activity assay); Homo sapiens, Leishmania major [Sidorenko 2007, Vidal 2007]
- 7.5 (assay at); Escherichia coli, Homo sapiens, Human alphaherpesvirus 1 [Hatahet 1994, Mundle 2009, Guay 2008, Zhao 2008, Bogani 2008, Kuznetsov 2015, Kuznetsov 2016, Kuznetsova 2018a, Beaver 2015, Kuznetsova 2018b]
- 7.5 (endonuclease D4); Saccharomyces cerevisiae [Armel 1984]
- 7.5 (incision assay using synthetic oligonucleotides); Homo sapiens [Kanno 2007]
- 7.5 (nuclease assay); Neisseria meningitidis [Carpenter 2007]
- 7.5 (sharp optimum, activity against apurinic and apyrimidinic sites); Escherichia coli [Katcher 1983]
- 7.5-7.8; Homo sapiens [Dyrkheeva 2016]
- 7.5-8; Phaseolus coccineus, Desulfotomaculum nigrificans, Homo sapiens, Mus musculus [Thibodeau 1977, Sako 1984, Adhikari 2012]
- 7.5-8 (assay at); Homo sapiens [Guerreiro 2016]
- 7.5-8 (in Tris-HCl buffer); Pyrococcus furiosus [Kiyonari 2009]
- 7.5-8.7; Mus musculus [Nes 1980a]
- 7.5-8.8; Saccharomyces cerevisiae [Unk 2000]
- 7.5-9; Bos taurus [Henner 1987]
- 7.6; Hordeum vulgare [Sachulova 1978]
- 7.6 (assay at); Saccharomyces cerevisiae [Dyakonova 2015, Dyakonova 2018]
- 7.6 (assay at, endonuclease activity); Homo sapiens [Kladova 2018]
- 7.7-7.9 (endonuclease activity of APE1); Homo sapiens [Dyrkheeva 2016]
- 7.8; Rattus norvegicus [Ivanov 1988]
- 7.8 (assay at); Mycobacterium tuberculosis [Khanam 2015]
- 7.8-8.2 (AP endonuclease activity); Homo sapiens [Gros 2004]
- 8; Rattus norvegicus, Bacillus subtilis, Streptococcus mutans, Homo sapiens, Helicobacter pylori [Thibodeau 1980a, Inoue 1978, Hahn 1999, Ikeda 1998, Turgimbayeva 2018]
- 8 (AP endonuclease assay and 3'-5' exonuclease assay); African swine fever virus [Redrejo-Rodriguez 2006]
- 8 (DNA cleavage reaction); Lactiplantibacillus plantarum, Escherichia coli, Thermoplasma volcanium [Kaneda 2006]
- 8 (activity assay); Homo sapiens [Maher 2007]
- 8 (assay at); Homo sapiens [Ilina 2018, Kotera 2015]
- 8 (assay at (AP endonuclease activity)); Homo sapiens [Castillo-Acosta 2009]
- 8 (assay at (endonuclease activity)); Leishmania major [Castillo-Acosta 2009]
- 8 (electrophoretic mobility shift assay); Homo sapiens [Peddi 2006]
- 8 (endonuclease E); Saccharomyces cerevisiae [Armel 1984]
- 8 (exonuclease assay, buffer A); Homo sapiens [Dyrkheeva 2006]
- 8 (isozyme 0.3 M); Rattus norvegicus [Brictreux-Gregoire 1983]
- 8 (protein-DNA binding assay); Lactiplantibacillus plantarum, Escherichia coli, Thermoplasma volcanium [Kaneda 2006]
- 8 (virion associated APE catalytic activity assay); Homo sapiens [Yang 2007]
- 8.1 (assay at); Escherichia coli [Garcin 2008]
- 8.3; Homo sapiens [Shaper 1982]
- 8.5; Escherichia coli, Archaeoglobus fulgidus [Gossard 1978, Chung 2001]
- 8.5 (assay at); Homo sapiens, Methanocaldococcus jannaschii, Sulfolobus islandicus [Mantha 2008, Gogos 1999, Yan 2017]
- 8.5 (endonuclease D1, D2, D3); Saccharomyces cerevisiae [Armel 1984]
- 9.2 (AP-endonuclease assay); Homo sapiens, Bos taurus [Chattopadhyay 2006]
- 9.2 (calculated from sequence); Pyrobaculum aerophilum [Sartori 2004]
- 9.5; Mus musculus [Nes 1980b]

References:
[Nakabeppu 1981] Nakabeppu, Y.; Sekiguchi, M. Physical association of pyrimidine dimer DNA glycosylase and apurinic/apyrimidinic DNA endonuclease essential for repair of ultraviolet-damaged DNA (1981), Proc. Natl. Acad. Sci. USA, 78, 2742-2746.
[Grafstrom 1982a] Grafstrom, R.H.; Park, L.; Grossman, L. Enzymatic repair of pyrimidine dimer-containing DNA. A 5' dimer DNA glycosylase: 3'-apyrimidinic endonuclease mechanism from Micrococcus luteus (1982), J. Biol. Chem., 257, 13465-13474.
[Hatahet 1994] Hatahet, Z.; Kow, Y.W.; Purmal, A.A.; Cunningham, R.P.; Wallace, S.S. New substrates for old enzymes. 5-Hydroxy-2'-deoxycytidine and 5-hydroxy-2'-deoxyuridine are substrates for Escherichia coli endonuclease III and formamidopyrimidine DNA N-glycosylase, while 5-hydroxy-2'-deoxyuridine is a substrate for uracil DNA N-glycosylase (1994), J. Biol. Chem., 269, 18814-18820.
[Thibodeau 1980a] Thibodeau, L.; Bricteux, S.; Verly, W.G. Purification and properties of the major apurinic/apyrimidinic endodeoxyribonuclease of rat-liver chromatin (1980), Eur. J. Biochem., 110, 379-385.
[Thibodeau 1980b] Thibodeau, L.; Verly, W.G. Cellular localization of the apurinic/apyrimidinic endodeoxyribonucleases in rat liver (1980), Eur. J. Biochem., 107, 555-563.
[Ivanov 1988] Ivanov, V.A.; Tretyak, T.M.; Afonin, Y.N. Excision of apurinic and/or apyrimidinic sites from DNA by nucleolytical enzymes from rat brain (1988), Eur. J. Biochem., 172, 155-159.
[Brictreux-Gregoire 1983] Brictreux-Gregoire, S.; Habraken, Y.; Verly, W.G. The apurinic/apyrimidinic endodeoxyribonuclease of rat-liver chromatin (1983), Eur. J. Biochem., 129, 509-517.
[Talpaert-Borle 1982] Talpaert-Borle, M.; Liuzzi, M. Base-excision repair in carrot cells. Partial purification and characterization of uracil-DNA glycosylase and apurinic/apyrimidinic endodeoxyribonuclease (1982), Eur. J. Biochem., 124, 435-440.
[Thibodeau 1977] Thibodeau, L.; Verly, W.G. Purification and properties of a plant endonuclease specific for apurinic sites (1977), J. Biol. Chem., 252, 3304-3309.
[Tomkinson 1988] Tomkinson, A.E.; Bonk, R.T.; Linn, S. Mitochondrial endonuclease activities specific for apurinic/apyrimidinic sites in DNA from mouse cells (1988), J. Biol. Chem., 263, 12532-12537.
[Sako 1984] Sako, Y.; Uchida, A.; Kadota, H. Isolation and characterization of an apurinic endodeoxyribonuclease from the anaerobic thermophile Desulfotomaculum nigrificans (1984), J. Gen. Microbiol., 130, 1525-1534.
[Gossard 1978] Gossard, F.; Verly, W.G. Properties of the main endonucleases specific for apurinic sites of Escherichia coli (endonuclease VI) (1978), Eur. J. Biochem., 82, 321-332.
[Sachulova 1978] Sachulova, J.; Satava, J.; Veleminsky, J. A barley endonuclease specific for apurinic DNA. Isolation and partial characterization (1978), Eur. J. Biochem., 87, 215-220.
[Nes 1980a] Nes, I.F. Purification and properties of a mouse-cell DNA-repair endonuclease which recognizes lesions in DNA induced byy ultraviolet light, depurination, gamma-rays and OsO4 treatment (1980), Eur. J. Biochem., 112, 161-168.
[Bibor 1978] Bibor, V.; Verly, W.G. Purification and properties of endonuclease specific for apurinic sites of Bacillus stearothermophilus (1978), J. Biol. Chem., 253, 850-855.
[Inoue 1978] Inoue, T.; Kada, T. Purification and properties of a Bacillus subtilis endonuclease specific for apurinic sites in DNA (1978), J. Biol. Chem., 253, 8559-8563.
[Shaper 1982] Shaper, N.L.; Grafstrom, R.H.; Grossman, L. Human placental apurinic/apyrimidinic endonuclease. Its isolation and characterization (1982), J. Biol. Chem., 257, 13455-13458.
[Katcher 1983] Katcher, H.L.; Wallace, S.S. Characterization of Escherichia coli x-ray endonuclease, endonulease II (1983), Biochemistry, 22, 4071-4081.
[Armel 1984] Armel, P.R.; Wallace, S.S. DNA repair in Saccharomyces, purification and characterization of apurinic endonuleases (1984), J. Bacteriol., 160, 895-902.
[Spiering 1986] Spiering, A.L.; Deutsch, W.A. Drosophila apurinic/apyrimidinic DNA endonucleases. Characterization of mechanism of action and demonstration of a novel type of enzyme activation (1986), J. Biol. Chem., 261, 3222-3228.
[Robson 1991] Robson, C.N.; Hickson, I.D. Isolation of cDNA clones encoding a human apurinic/apyrimidinic endonuclease that corrects DNA repair and mutagenesis defects in E. coli xth (exonuclease III) mutants (1991), Nucleic Acids Res., 19, 5519-5523.
[Demple 1991] Demple, B.; Herman, T.; Chen, D.S. Cloning and expression of APE, the cDNA encoding the major human apurinic exonuclease: definition of a family of DNA repair enzymes (1991), Proc. Natl. Acad. Sci. USA, 88, 11450-11454.
[Sako 1980] Sako, Y.; Uchida, A.; Kadota, H. Isolation Isolation and characterization of a magnesium-deoendebt apurinic sites specific endodeoxyribonuclease from BAcillus subtilis (1980), Agric. Biol. Chem., 44, 567-574.
[Frost 1984] Frost, B.F.; Small, G.D. Partial purification and characterization of the major endonuclease from Chlamydomonas reinhardtii (1984), Biochim. Biophys. Acta, 782, 170-176.
[Nes 1980b] Nes, I.F. Purification and characterization of an endonuclease specific for sites in DNA from a permanently established mouse palsmocytoma cell line (1980), Nucleic Acids Res., 8, 1575-1589.
[Henner 1987] Henner, W.D.; Kiker, N.P.; Jorgensen, T.J.; Munck, J.N. Purification and amino-terminal amino acid sequence of an apurinic/apyrimidinic endonuclease from calf thymus (1987), Nucleic Acids Res., 15, 5529-5544.
[Asahara 1989] Asahara, H.; Wistort, P.M.; Bank, J.F.; Bakerian, R.H.; Cunningham, R.P. Purification and characterization of Escherichia coli endonuclease III from the cloned m gene (1989), Biochemistry, 28, 4444-4449.
[Helland 1986] Helland, D.E.; Doetsch, P.W.; Haseltine, W.A. Substrate specificity of a mammalian DNA repair endonuclease that recognizes oxidative base damage (1986), Mol. Cell. Biol., 6, 1983-1990.
[Kim 1993] Kim, Y.S.; Oh, S.H. Purification and some properties of apurinic/apyrimidinic DNA endonucleases in rat liver (1993), Int. J. Biochem., 25, 1925-1933.
[Aburatani 1997] Aburatani, H.; Hippo, Y.; Ishida, T.; Takashima, R.; Matsuba, C.; Kodama, T.; Takao, M.; Yasui, A.; Yamamoto, K.; Asano, M. Cloning and characterization of mammalian 8-hydroxyguanine-specific DNA glycosylase/apurinic, apyrimidinic lyase, a functional mutM homologue (1997), Cancer Res., 57, 2151-2156.
[Beloglazova 1997] Beloglazova, N.G.; Petruseva, I.O.; Bulychev, N.V.; Maksakova, G.A.; Johnson, F.; Nevinskii, G.A. Isolation and substrate specificity of apurinic/apyrimidinic endonuclease from human placenta (1997), Mol. Biol., 31, 946-951.
[Hahn 1999] Hahn, K.; Faustoferri, R.C.; Quivey, R.G., Jr. Induction of an AP endonuclease activity in Streptococcus mutans during growth at low pH (1999), Mol. Microbiol., 31, 1489-1498.
[Hilbert 1997] Hilbert, T.P.; Chaung, W.; Boorstein, R.J.; Cunningham, R.P.; Teebor, G.W. Cloning and expression of the cDNA encoding the human homolog of the DNA repair enzyme, Escherichia coli endonuclease III (1997), J. Biol. Chem., 272, 6733-6740.
[Ikeda 1998] Ikeda, S.; Biswas, T.; Roy, R.; Izumi, T.; Boldogh, I.; Kurosky, A.; Sarker, A.H.; Seki, S.; Mitra, S. Purification and characterization of human NTH1, a homolog of Escherichia coli endonuclease III. Direct identification of Lys-212 as the active nucleophilic residue (1998), J. Biol. Chem., 273, 21585-21593.
[Roldan-Arjona 2000] Roldan-Arjona, T.; Garcia-Ortiz, M.V.; Ruiz-Rubio, M.; Ariza, R.R. cDNA cloning, expression and functional characterization of an Arabidopsis thaliana homologue of the Escherichia coli DNA repair enzyme endonuclease III (2000), Plant Mol. Biol., 44, 43-52.
[Sarker 1998] Sarker, A.H.; Ikeda, S.; Nakano, H.; Terato, H.; Ide, H.; Imai, K.; Akiyama, K.; Tsutsui, K.; Bo, Z.; Kubo, K.; Yamamoto, K.; Yasui, A.; Yoshida, M.C.; Seki, S. Cloning and characterization of a mouse homologue (mNthl1) of Escherichia coli endonuclease III (1998), J. Mol. Biol., 282, 761-774.
[Unk 2000] Unk, I.; Haracska, L.; Johnson, R.E.; Prakash, S.; Prakash, L. Apurinic endonuclease activity of yeast Apn2 protein (2000), J. Biol. Chem., 275, 22427-22434.
[Yoshida 2003] Yoshida, A.; Ueda, T. Human AP endonuclease possesses a significant activity as major 3'-5' exonuclease in human leukemia cells (2003), Biochem. Biophys. Res. Commun., 310, 522-528.
[You 1998] You, H.J.; Swanson, R.L.; Doetsch, P.W. Saccharomyces cerevisiae possesses two functional homologues of Escherichia coli endonuclease III (1998), Biochemistry, 37, 6033-6040.
[Grafstrom 1982c] Grafstrom, R.H.; Park, L.; Grossman, L. Enzymatic repair of pyrimidine dimer-containing DNA. A 5' dimmer DNA glycosylase: 3'apyrimidinic endonuclease mechanism from Micrococcus luteus (1982), J. Biol. Chem., 257, 13456-13474.
[Gros 2004] Gros, L.; Ishchenko, A.A.; Ide, H.; Elder, R.H.; Saparbaev, M.K. The major human AP endonuclease (Ape1) is involved in the nucleotide incision repair pathway (2004), Nucleic Acids Res., 32, 73-81.
[Dyrkheeva 2006] Dyrkheeva, N.S.; Lomzov, A.A.; Pyshnyi, D.V.; Khodyreva, S.N.; Lavrik, O.I. Efficiency of exonucleolytic action of apurinic/apyrimidinic endonuclease 1 towards matched and mismatched dNMP at the 3 terminus of different oligomeric DNA structures correlates with thermal stability of DNA duplexes (2006), Biochim. Biophys. Acta, 1764, 699-706.
[Kaneda 2006] Kaneda, K.; Ohishi, K.; Sekiguchi, J.; Shida, T. Characterization of the AP endonucleases from Thermoplasma volcanium and Lactobacillus plantarum: Contributions of two important tryptophan residues to AP site recognition (2006), Biosci. Biotechnol. Biochem., 70, 2213-2221.
[Sidorenko 2007] Sidorenko, V.S.; Nevinsky, G.A.; Zharkov, D.O. Mechanism of interaction between human 8-oxoguanine-DNA glycosylase and AP endonuclease (2007), DNA Repair, 6, 317-328.
[Carpenter 2007] Carpenter, E.P.; Corbett, A.; Thomson, H.; Adacha, J.; Jensen, K.; Bergeron, J.; Kasampalidis, I.; Exley, R.; Winterbotham, M.; Tang, C.; Baldwin, G.S.; Freemont, P. AP endonuclease paralogues with distinct activities in DNA repair and bacterial pathogenesis (2007), EMBO J., 26, 1363-1372.
[Kanno 2007] Kanno, S.; Kuzuoka, H.; Sasao, S.; Hong, Z.; Lan, L.; Nakajima, S.; Yasui, A. A novel human AP endonuclease with conserved zinc-finger-like motifs involved in DNA strand break responses (2007), EMBO J., 26, 2094-2103.
[Yang 2007] Yang, B.; Chen, K.; Zhang, C.; Huang, S.; Zhang, H. Virion-associated uracil DNA glycosylase-2 and apurinic/apyrimidinic endonuclease are involved in the degradation of APOBEC3G-edited nascent HIV-1 DNA (2007), J. Biol. Chem., 282, 11667-11675.
[Liu 2007] Liu, Y.; Prasad, R.; Beard, W.A.; Kedar, P.S.; Hou, E.W.; Shock, D.D.; Wilson, S.H. Coordination of steps in single-nucleotide base excision repair mediated by apurinic/apyrimidinic endonuclease 1 and DNA polymerase beta (2007), J. Biol. Chem., 282, 13532-13541.
[Maher 2007] Maher, R.L.; Bloom, L.B. Pre-steady-state kinetic characterization of the AP endonuclease activity of human AP endonuclease 1 (2007), J. Biol. Chem., 282, 30577-30585.
[Vidal 2007] Vidal, A.E.; Harkiolaki, M.; Gallego, C.; Castillo-Acosta, V.M.; Ruiz-Perez, L.M.; Wilson, K.; Gonzalez-Pacanowska, D. Crystal structure and DNA repair activities of the AP endonuclease from Leishmania major (2007), J. Mol. Biol., 373, 827-838.
[Ho 2007] Ho, R.; Rachek, L.I.; Xu, Y.; Kelley, M.R.; LeDoux, S.P.; Wilson, G.L. Yeast apurinic/apyrimidinic endonuclease Apn1 protects mammalian neuronal cell line from oxidative stress (2007), J. Neurochem., 102, 13-24.
[Redrejo-Rodriguez 2006] Redrejo-Rodriguez, M.; Garcia-Escudero, R.; Yanez-Munoz, R.J.; Salas, M.L.; Salas, J. African swine fever virus protein pE296R is a DNA repair apurinic/apyrimidinic endonuclease required for virus growth in swine macrophages (2006), J. Virol., 80, 4847-4857.
[Lam 2006] Lam, W.; Park, S.Y.; Leung, C.H.; Cheng, Y.C. Apurinic/apyrimidinic endonuclease-1 protein level is associated with the cytotoxicity of L-configuration deoxycytidine analogs (troxacitabine and beta-L-2,3-dideoxy-2,3-didehydro-5-fluorocytidine) but not D-configuration deoxycytidine analogs (2006), Mol. Pharmacol., 69, 1607-1614.
[Chattopadhyay 2006] Chattopadhyay, R.; Wiederhold, L.; Szczesny, B.; Boldogh, I.; Hazra, T.K.; Izumi, T.; Mitra, S. Identification and characterization of mitochondrial abasic (AP)-endonuclease in mammalian cells (2006), Nucleic Acids Res., 34, 2067-2076.
[Wong 2007] Wong, H.K.; Muftuoglu, M.; Beck, G.; Imam, S.Z.; Bohr, V.A.; Wilson, D.M. Cockayne syndrome B protein stimulates apurinic endonuclease 1 activity and protects against agents that introduce base excision repair intermediates (2007), Nucleic Acids Res., 35, 4103-4113.
[Hecker 2007] Hecker, A.; Leulliot, N.; Gadelle, D.; Graille, M.; Justome, A.; Dorlet, P.; Brochier, C.; Quevillon-Cheruel, S.; Le Cam, E.; van Tilbeurgh, H.; Forterre, P. An archaeal orthologue of the universal protein Kae1 is an iron metalloprotein which exhibits atypical DNA-binding properties and apurinic-endonuclease activity in vitro (2007), Nucleic Acids Res., 35, 6042-6051.
[Peddi 2006] Peddi, S.R.; Chattopadhyay, R.; Naidu, C.V.; Izumi, T. The human apurinic/apyrimidinic endonuclease-1 suppresses activation of poly(adp-ribose) polymerase-1 induced by DNA single strand breaks (2006), Toxicology, 224, 44-55.
[Yuk 2008] Yuk, J.M.; Yang, C.S.; Shin, D.M.; Kim, K.K.; Lee, S.K.; Song, Y.J.; Lee, H.M.; Cho, C.H.; Jeon, B.H.; Jo, E.K. A Dual Regulatory Role of Apurinic/apyrimidinic Endonuclease 1/Redox Factor-1 in HMGB1-induced Inflammatory Responses (2008), Antioxid. Redox Signal., 11, 575-587.
[Tell 2008] Tell, G.; Quadrifoglio, F.; Tiribelli, C.; Kelley, M.R. The Many Functions of APE1/Ref-1: Not Only a DNA Repair Enzyme (2008), Antioxid. Redox Signal., 11, 601-619.
[Mundle 2009] Mundle, S.T.; Delaney, J.C.; Essigmann, J.M.; Strauss, P.R. Enzymatic mechanism of human apurinic/apyrimidinic endonuclease against a THF AP site model substrate (2009), Biochemistry, 48, 19-26.
[Dyrkheeva 2008] Dyrkheeva, N.S.; Khodyreva, S.N.; Lavrik, O.I. Interaction of APE1 and other repair proteins with DNA duplexes imitating intermediates of DNA repair and replication (2008), Biochemistry (Moscow), 73, 261-272.
[Guay 2008] Guay, D.; Garand, C.; Reddy, S.; Schmutte, C.; Lebel, M. The human endonuclease III enzyme is a relevant target to potentiate cisplatin cytotoxicity in Y-box-binding protein-1 overexpressing tumor cells (2008), Cancer Sci., 99, 762-769.
[Lipton 2008] Lipton, A.S.; Heck, R.W.; Primak, S.; McNeill, D.R.; Wilson, D.M.; Ellis, P.D. Characterization of Mg2+ binding to the DNA repair protein apurinic/apyrimidic endonuclease 1 via solid-state 25Mg NMR spectroscopy (2008), J. Am. Chem. Soc., 130, 9332-9341.
[Agger 2008] Agger, S.A.; Lopez-Gallego, F.; Hoye, T.R.; Schmidt-Dannert, C. Identification of sesquiterpene synthases from Nostoc punctiforme PCC 73102 and Nostoc sp. strain PCC 7120 (2008), J. Bacteriol., 190, 6084-6096.
[Zhao 2008] Zhao, J.; Gao, F.; Zhang, Y.; Wei, K.; Liu, Y.; Deng, X. Bcl2 inhibits abasic site repair by down-regulating APE1 endonuclease activity (2008), J. Biol. Chem., 283, 9925-9932.
[Berquist 2008] Berquist, B.R.; McNeill, D.R.; Wilson, D.M. Characterization of abasic endonuclease activity of human Ape1 on alternative substrates, as well as effects of ATP and sequence context on AP site incision (2008), J. Mol. Biol., 379, 17-27.
[Mantha 2008] Mantha, A.K.; Oezguen, N.; Bhakat, K.K.; Izumi, T.; Braun, W.; Mitra, S. Unusual role of a cysteine residue in substrate binding and activity of human AP-endonuclease 1 (2008), J. Mol. Biol., 379, 28-37.
[Garcin 2008] Garcin, E.D.; Hosfield, D.J.; Desai, S.A.; Haas, B.J.; Bjoeras, M.; Cunningham, R.P.; Tainer, J.A. DNA apurinic-apyrimidinic site binding and excision by endonuclease IV (2008), Nat. Struct. Mol. Biol., 15, 515-522.
[Castillo-Acosta 2009] Castillo-Acosta, V.M.; Ruiz-Perez, L.M.; Yang, W.; Gonzalez-Pacanowska, D.; Vidal, A.E. Identification of a residue critical for the excision of 3-blocking ends in apurinic/apyrimidinic endonucleases of the Xth family (2009), Nucleic Acids Res., 37, 1829-1842.
[Bogani 2008] Bogani, F.; Boehmer, P.E. The replicative DNA polymerase of herpes simplex virus 1 exhibits apurinic/apyrimidinic and 5-deoxyribose phosphate lyase activities (2008), Proc. Natl. Acad. Sci. USA, 105, 11709-11714.
[Chattopadhyay 2010] Chattopadhyay, R.; Bhattacharyya, A.; Crowe, S.E. Dual regulation by apurinic/apyrimidinic endonuclease-1 inhibits gastric epithelial cell apoptosis during Helicobacter pylori infection (2010), Cancer Res., 70, 2799-2808.
[Zhang-Akiyama 2009] Zhang-Akiyama, Q.M.; Morinaga, H.; Kikuchi, M.; Yonekura, S.; Sugiyama, H.; Yamamoto, K.; Yonei, S. KsgA, a 16S rRNA adenine methyltransferase, has a novel DNA glycosylase/AP lyase activity to prevent mutations in Escherichia coli (2009), Nucleic Acids Res., 37, 2116-2125.
[Barnes 2009] Barnes, T.; Kim, W.C.; Mantha, A.K.; Kim, S.E.; Izumi, T.; Mitra, S.; Lee, C.H. Identification of apurinic/apyrimidinic endonuclease 1 (APE1) as the endoribonuclease that cleaves c-myc mRNA (2009), Nucleic Acids Res., 37, 3946-3958.
[Kiyonari 2009] Kiyonari, S.; Tahara, S.; Shirai, T.; Iwai, S.; Ishino, S.; Ishino, Y. Biochemical properties and base excision repair complex formation of apurinic/apyrimidinic endonuclease from Pyrococcus furiosus (2009), Nucleic Acids Res., 37, 6439-6453.
[Onyango 2011] Onyango, D.O.; Naguleswaran, A.; Delaplane, S.; Reed, A.; Kelley, M.R.; Georgiadis, M.M.; Sullivan, W.J. Base excision repair apurinic/apyrimidinic endonucleases in apicomplexan parasite Toxoplasma gondii (2011), DNA Repair, 10, 466-475.
[Borjigin 2010] Borjigin, M.; Martinez, B.; Purohit, S.; de la Rosa, G.; Arenaz, P.; Stec, B. Chinese hamster apurinic/apyrimidinic endonuclease (chAPE1) expressed in sf9 cells reveals that its endonuclease activity is regulated by phosphorylation (2010), FEBS J., 277, 4732-4740.
[Gogos 1999] Gogos, A.; Clarke, N.D. Characterization of an 8-oxoguanine DNA glycosylase from Methanococcus jannaschii (1999), J. Biol. Chem., 274, 30447-30450.
[Chung 2001] Chung, J.H.; Suh, M.J.; Park, Y.I.; Tainer, J.A.; Han, Y.S. Repair activities of 8-oxoguanine DNA glycosylase from Archaeoglobus fulgidus, a hyperthermophilic archaeon (2001), Mutat. Res., 486, 99-111.
[Sartori 2004] Sartori, A.A.; Lingaraju, G.M.; Hunziker, P.; Winkler, F.K.; Jiricny, J. Pa-AGOG, the founding member of a new family of archaeal 8-oxoguanine DNA-glycosylases (2004), Nucleic Acids Res., 32, 6531-6539.
[Adhikari 2012] Adhikari, S.; Manthena, P.V.; Kota, K.K.; Karmahapatra, S.K.; Roy, G.; Saxena, R.; Uren, A.; Roy, R. A comparative study of recombinant mouse and human apurinic/apyrimidinic endonuclease (2012), Mol. Cell. Biochem., 362, 195-201.
[Joldybayeva 2014] Joldybayeva, B.; Prorok, P.; Grin, I.R.; Zharkov, D.O.; Ishenko, A.A.; Tudek, B.; Bissenbaev, A.K.; Saparbaev, M. Cloning and characterization of a wheat homologue of apurinic/apyrimidinic endonuclease Ape1L (2014), PLoS ONE, 9, e92963.
[Yan 2017] Yan, Z.; Yuan, Z.; Ni, J.; Gu, L.; Shen, Y. Crystal structure of the crenarchaeal ExoIII AP endonuclease SisExoIII reveals a conserved disulfide bond endowing the protein with thermostability (2017), Biochem. Biophys. Res. Commun., 490, 774-779 .
[Dyrkheeva 2016] Dyrkheeva, N.S.; Lebedeva, N.A.; Lavrik, O.I. AP endonuclease 1 as a key enzyme in repair of apurinic/apyrimidinic sites (2016), Biochemistry (Moscow), 81, 951-967 .
[Dyakonova 2015] Dyakonova, E.S.; Koval, V.V.; Lomzov, A.A.; Ishchenko, A.A.; Fedorova, O.S. The role of His-83 of yeast apurinic/apyrimidinic endonuclease Apn1 in catalytic incision of abasic sites in DNA (2015), Biochim. Biophys. Acta, 1850, 1297-1309 .
[Ilina 2018] Ilina, E.S.; Khodyreva, S.N.; Lavrik, O.I. Unusual interaction of human apurinic/apyrimidinic endonuclease 1 (APE1) with abasic sites via the Schiff-base-dependent mechanism (2018), Biochimie, 150, 88-99 .
[Dyakonova 2018] Dyakonova, E.S.; Koval, V.V.; Lomzov, A.A.; Ishchenko, A.A.; Fedorova, O.S. Apurinic/apyrimidinic endonuclease Apn1 from Saccharomyces cerevisiae is recruited to the nucleotide incision repair pathway Kinetic and structural features (2018), Biochimie, 152, 53-62 .
[Guerreiro 2016] Guerreiro, P.S.; Estacio, S.G.; Antunes, F.; Fernandes, A.S.; Pinheiro, P.F.; Costa, J.G.; Castro, M.; Miranda, J.P.; Guedes, R.C.; Oliveira, N.G. Structure-based virtual screening toward the discovery of novel inhibitors of the DNA repair activity of the human apurinic/apyrimidinic endonuclease 1 (2016), Chem. Biol. Drug Des., 88, 915-925 .
[Kotera 2015] Kotera, N.; Poyer, F.; Granzhan, A.; Teulade-Fichou, M.P. Efficient inhibition of human AP endonuclease 1 (APE1) via substrate masking by abasic site-binding macrocyclic ligands (2015), Chem. Commun. (Camb.), 51, 15948-15951 .
[Kladova 2018] Kladova, O.A.; Bazlekowa-Karaban, M.; Baconnais, S.; Pietrement, O.; Ishchenko, A.A.; Matkarimov, B.T.; Iakovlev, D.A.; Vasenko, A.; Fedorova, O.S.; Le Cam, E.; Tudek, B.; Kuznetsov, N.A.; Saparbaev, M. The role of the N-terminal domain of human apurinic/apyrimidinic endonuclease 1, APE1, in DNA glycosylase stimulation (2018), DNA Repair, 64, 10-25 .
[Kuznetsov 2015] Kuznetsov, N.A.; Kladova, O.A.; Kuznetsova, A.A.; Ishchenko, A.A.; Saparbaev, M.K.; Zharkov, D.O.; Fedorova, O.S. Conformational dynamics of DNA repair by Escherichia coli endonuclease III (2015), J. Biol. Chem., 290, 14338-14349 .
[Miroshnikova 2016] Miroshnikova, A.D.; Kuznetsova, A.A.; Vorobjev, Y.N.; Kuznetsov, N.A.; Fedorova, O.S. Effects of mono- and divalent metal ions on DNA binding and catalysis of human apurinic/apyrimidinic endonuclease 1 (2016), Mol. Biosyst., 12, 1527-1539 .
[Kuznetsov 2016] Kuznetsov, N.A.; Kupryushkin, M.S.; Abramova, T.V.; Kuznetsova, A.A.; Miroshnikova, A.D.; Stetsenko, D.A.; Pyshnyi, D.V.; Fedorova, O.S. New oligonucleotide derivatives as unreactive substrate analogues and potential inhibitors of human apurinic/apyrimidinic endonuclease APE1 (2016), Mol. Biosyst., 12, 67-75 .
[Kuznetsova 2018a] Kuznetsova, A.A.; Fedorova, O.S.; Kuznetsov, N.A. Kinetic features of 30-50 exonuclease activity of human AP-endonuclease APE1 (2018), Molecules, 23, E2101 .
[Beaver 2015] Beaver, J.M.; Lai, Y.; Xu, M.; Casin, A.H.; Laverde, E.E.; Liu, Y. AP endonuclease 1 prevents trinucleotide repeat expansion via a novel mechanism during base excision repair (2015), Nucleic Acids Res., 43, 5948-5960 .
[Kuznetsova 2018b] Kuznetsova, A.A.; Matveeva, A.G.; Milov, A.D.; Vorobjev, Y.N.; Dzuba, S.A.; Fedorova, O.S.; Kuznetsov, N.A. Substrate specificity of human apurinic/apyrimidinic endonuclease APE1 in the nucleotide incision repair pathway (2018), Nucleic Acids Res., 46, 11454-11465 .
[Turgimbayeva 2018] Turgimbayeva, A.; Abeldenov, S.; Zharkov, D.O.; Ishchenko, A.A.; Ramankulov, Y.; Saparbaev, M.; Khassenov, B. Characterization of biochemical properties of an apurinic/apyrimidinic endonuclease from Helicobacter pylori (2018), PLoS ONE, 13, e0202232 .
[Khanam 2015] Khanam, T.; Shukla, A.; Rai, N.; Ramachandran, R. Critical determinants for substrate recognition and catalysis in the M. tuberculosis class II AP-endonuclease/3'-5' exonuclease III (2015), Biochim. Biophys. Acta, 1854, 505-516 .